MNXR207019: reaction in the MetaNetX namespace

Reaction: NADH (MNXM10) + H(+) (MNXM1) + L-tryptophan (MNXM741553) = indole-3-propanoate (MNXM57347) + NH4(+) (MNXM729302) + NAD(+) (MNXM8)
Mass and charge balanced.
Compounds:
- NADH (MNXM10; chebi:57945), C21H27N7O14P2, charge -2, SMILES NC(=O)C1=CN([C@@H]2O[C@H](COP(=O)([O-])OP(=O)([O-])OC[C@H]3O[C@@H](N4C=NC5=C4N=CN=C5N)[C@H](O)[C@@H]3O)[C@@H](O)[C@H]2O)C=CC1
- H(+) (MNXM1; mnx:PROTON), H, charge 1, SMILES [H+]
- L-tryptophan (MNXM741553; chebi:57912), C11H12N2O2, charge 0, SMILES [NH3+][C@@H](CC1=CNC2=C1C=CC=C2)C(=O)[O-]
- indole-3-propanoate (MNXM57347; chebi:82916), C11H10NO2, charge -1, SMILES O=C([O-])CCC1=CNC2=C1C=CC=C2
- NH4(+) (MNXM729302; chebi:28938), H4N, charge 1, SMILES [H][N+]([H])([H])[H]
- NAD(+) (MNXM8; chebi:57540), C21H26N7O14P2, charge -1, SMILES NC(=O)C1=CC=C[N+]([C@@H]2O[C@H](COP(=O)([O-])OP(=O)([O-])OC[C@H]3O[C@@H](N4C=NC5=C4N=CN=C5N)[C@H](O)[C@@H]3O)[C@@H](O)[C@H]2O)=C1

The same reaction in each source database:
- VMH TRPDA_H: h + Nicotinamide adenine dinucleotide - reduced + L-tryptophan => Nicotinamide adenine dinucleotide + Ammonium + Indole-3-propionate
